microRNA: gga-miR-138-5p
Species: Gallus gallus
Database: miRTarBase
Content: experimentally tested microRNA to target interactions; genes are those of the organism named

Repressed targets with strong evidence (1):
- EZH2 (enhancer of zeste 2 polycomb repressive complex 2 subunit): Luciferase reporter assay, qRT-PCR, Western blot (site CACCAGCT, ttgccttctCACCAGCT); PMID 21070394
